Transport systems of one family in the Transporter Classification Database (β-Barrel Porins).

YadA consists of 3 domains: an adhesion head, a stalk involved in serum resistance, and an anchor that forms a pore for auto-transport (Grosskinsky et al., 2007). Gram-negative bacteriaYadA of Yersinia enterocolitica (P0C2W0)
Substrates: protein polypeptide chain
Protein: yadA (P0C2W0) - Adhesin YadA - Yersinia enterocolitica - 1 TMS - Cell outer membrane
Structures: 3H7X, 3H7Z, 2lme
PMIDs: 14527656, 2592347, 12813066, 11080146

Membrane anchored cell surface haemagglutinin (4726aas)
Example: Haemagglutinin of Burkholderia xenovorans (Q13U92) [Gram-negative bacteria]
Protein: Q13U92 - Haemagluttinin - Burkholderia xenovorans (strain LB400) - Cell membrane / Multi-pass membrane protein
PMIDs: 17030797

The YadB adhesin (364 aas) (Forman et al., 2008)
Example: YadB of Yersinia pestis (Q7CHJ4) [Gram-negative bacteria]
Substrates: protein polypeptide chain
Protein: Q7CHJ4 - y2786 aka YPO1387 - Yersinia pestis GN=YPO1387 PE=4 SV=1 - 1 TMS - Membrane / Multi-pass membrane protein
PMIDs: 12142430, 11586360, 15368893

The YadC adhesin (622 aas) (Forman et al., 2008)
Example: YadC of Yersinia pestis (Q7CHJ5) [Gram-negative bacteria]
Substrates: protein polypeptide chain
Protein: Q7CHJ5 - YPO1388 aka y2785 - Yersinia pestis GN=YPO1388 PE=4 SV=1 - 1 TMS - Membrane / Multi-pass membrane protein
PMIDs: 12142430, 11586360, 15368893

The cryptic trimeric Haemophilus adhesin, Cha (Sheets et al., 2008).
Example: Cha of Haemophilus sp. (B3FNS7) [Gram-negative bacteria]
Substrates: protein polypeptide chain
Protein: B3FNS7 - Trimeric autotransporter adhesin - Haemophilus sp. 1595 - 3 TMS - Cell membrane / Multi-pass membrane protein
PMIDs: 18424521

Aegerolysin domain-containing protein of 314 aas
Example: UP of Streptomyces griseus
Substrates: protein polypeptide chain
Protein: G0Q1A2 - Aegerolysin domain-containing protein - Streptomyces griseus XylebKG-1 - 1 TMS

Auto transporter adhesin, BpaC, of 1125 aas. BpaC plays a central role in the initiation of the infectious process (Kiessling et al. 2019).
Example: BpaC of Burkholderia pseudomallei
Protein: CAH35630.1 - putative outer membrane protein - Burkholderia pseudomallei K96243 - 1 TMS

Trimeric autotransporter, HadA, of 256 aas. It is an atypical coliled-coil multifunctional adhesin of Haemophilus influenzae biogroup aegyptius, which promotes entry of the bacteria into host cells (Serruto et al. 2009).
Example: HadA of Haemophilus influenzae
Substrates: protein polypeptide chain
Protein: E7A7A7 - Trimeric autotransporter adhesin HadA - Haemophilus influenzae F3031

The NhhA bacteria adhesin (Scarselli et al., 2006).
Example: NhhA of Neisseria meningitidis (Q9JR18) [Gram-negative bacteria]
Substrates: protein polypeptide chain
Protein: Q9JR18 - Outer membrane protein GNA992 aka NhhA - Neisseria meningitidis - Membrane / Multi-pass membrane protein
PMIDs: 10710308

The extracellular matrix/adhesin autotransporter, EmaA, (collagen-binding adhesin of 1965 aas) (Tang et al., 2007). The extended signal peptide of the trimeric autotransporter EmaA modulates secretion (Jiang et al., 2011).
Example: EmaA of Aggregatibacter (Actinobacillus) actinomycetemcomitans (Q6VBQ2) [Gram-negative bacteria]
Substrates: protein polypeptide chain
Protein: Q6VBQ2 - EmaA - Actinobacillus actinomycetemcomitans (Haemophilus actinomycetemcomitans) - Membrane / Multi-pass membrane protein
PMIDs: 15289564

The trimeric AT adhesin, essential for virulence, UpaG (1674aas) (Valle et al., 2008). The high resolution structure has been solved using the "dictionary" approach (Hartmann et al. 2012).
Example: UpaG of EPEC E. coli (A8A667) [Gram-negative bacteria]
Substrates: protein polypeptide chain
Protein: A8A667 - UpaG of E.coli - Escherichia coli O9:H4 (strain HS) - 1 TMS - Mitochondrion inner membrane / Multi-pass membrane protein
PMIDs: 18676672

Adhesin (Hia) The 3-d structure is available (PDB#2GR7). Mediates bacterial adhesion to the respiratory epithelium. The crystal structure of the C-terminal end of Hia, corresponding to the entire Hia translocator domain and part of the passenger domain (residues 992-1098) shows that this domain forms a beta-barrel with 12 transmembrane beta-strands, including four strands from each subunit. The beta-barrel has a central channel of 1.8 nm in diameter that is traversed by three N-terminal alpha-helices, one from each subunit. Mutagenesis studies demonstrated that the transmembrane portion of the three alpha-helices and the loop region between the alpha-helices and the neighboring beta-strands are essential for stability, and that trimerization of the translocator domain is a prerequisite for translocator activity (Meng et al. 2006). Electrostatic repulsion between the positive charges of Arg1077 is important to prevent the formation of misassembled oligomers by the Hia transmembrane domain in vitro (Aoki et al. 2017).
Example: Hia Adhesin of Haemophilus influenzae (Q8GM76) [Gram-negative bacteria]
Substrates: protein polypeptide chain
Protein: Q8GM76 - Adhesin - Haemophilus influenzae
PMIDs: 12410830

The trimeric AT adhesin, essential for virulence, SadA (1461 aas). The high resolution structure has been solved using the "dictionary" approach (Hartmann et al. 2012). It's insertion into the outer membrane may be dependent on the BAM complex (TC# 1.B.33) as well as a small inner membrane lipoprotein, SadB (Grin et al. 2013).
Example: SadA of Salmonella enterica [Proteobacteria]
Substrates: protein polypeptide chain
Protein: E1WDB9 - Autotransporter - Salmonella typhimurium (strain SL1344) - 1 TMS

Adhesin Aha (Acinetobacter trimeric autotransporter) of 1873 aas. Ata contains all of the typical features of trimeric autotransporters, including a long signal peptide followed by an N-terminal, surface-exposed passenger domain and a C-terminal domain encoding 4 β-strands. Ata plays a role in biofilm formation and binds to various extracellular matrix/basal membrane (ECM/BM) components, including collagen types I, III, IV, and V and laminin (Bentancor et al. 2012).
Example: Aha of Acinetobacter baumannii
Substrates: protein polypeptide chain
Protein: ata (A3M3H0) - Adhesin Ata autotransporter - Acinetobacter baumannii (strain ATCC 17978 / DSM 105126 / CIP 53.77 / LMG 1025 / NCDC KC755 / 5377) - Secreted

Carbohydrate-binding autotransporter of 879 aas and 1 N-terminal TMS.
Example: AT of Streptococcus salivarius
Protein: WP_084871275.1 - carbohydrate-binding domain-containing protein - Streptococcus salivarius - 1 TMS

Outer membrane haemaglutinin autotransporter of 2012 aas
Example: AT2 of Veillonella parvula
Substrates: protein polypeptide chain
Protein: ACZ23740.1 - Hemagluttinin domain protein - Veillonella parvula DSM 2008

Putataive cell surface membrane anchored adhesin; haemagglutinin
Example: Adhesin of Parachlamydia acanthamoebae (F8KWP8) [Chlamydiae]
Protein: F8KWP8 - Uncharacterized protein - Parachlamydia acanthamoebae (strain UV7)

Hypothetical protein
Example: HP of Mycoplasma penetrans (Q8EWJ7) [Mycoplasma]
Protein: Q8EWJ7 - Putative uncharacterized protein MYPE2060 - Mycoplasma penetrans (strain HF-2) - 1 TMS

Autotransporter of 516 aas, BimA. A polarly localized iron binding protein, BimC, determines the polar targeting as well as polar actin tail formation for motility (Lu et al. 2015).
Example: BimA of Burkholderia pseudomallei (Pseudomonas pseudomallei)
Substrates: protein polypeptide chain
Protein: A9UJ61 - Coenurosis protective protein - Taenia multiceps (Coenurus tapeworm)

The entry described above is The Autotransporter-2 (AT-2) Family (TC 1.B.40).